Pathway: protoheme biosynthesis
Organism: Desulfotalea psychrophila (strain LSv54 / DSM 12343)

Class: Porphyrin-containing compound metabolism

Sub-pathway: protoheme from protoporphyrin-IX
Step 1 of 1: Ferrochelatase, gene hemH (DP1085), UniProt Q6APB0, EC 4.98.1.1
  heme b + 2 H(+) = protoporphyrin IX + Fe(2+) [RHEA:22584]
  Location: Cytoplasm
  Function: Catalyzes the ferrous insertion into protoporphyrin IX.
  Evidence for the pathway: by sequence model
